Text mining of the figure suggests these Homo sapiens genes: JAK3, JAK1, SOCS1, STAT6, PDK1, TSC2, TSC1, RHEB, MLST8, DEPTOR, SOCS5, SOCS3

Caption: Engagement of the type I IL-4 receptor by IL-4 brings about tyrosine phosphorylation of the associated JAKs, key tyrosine residues (pY1-5) in the cytoplasmic domain in IL-4Ra, STAT6 and IRS-2. STAT6 is dephosphorylated by SHP1, a protein tyrosine phosphatase (A). De-phosphorylation of STAT6 is critical to limit autoimmune and Th2 allergic inflammation, mast cell, B cell and epithelial cell activation. IRS-2 binds the regulatory p85 subunit of PI3-K, activating the enzyme to generate PIP3. In turn, PIP3 activates PDK1 and mTORC2. The proteins comprising the two mTOR complexes 1 and 2 are shown (B). TORC2 kinase phosphorylates AKT on serine 473 and to SGK1 in CD4+ T cells, leading to Th2 polarization. AKT inactivation of the Tsc1/2 complex prevents hydrolysis of GTP bound to Rheb. GTP-bound Rheb activates mTORC1, triggering a negative feedback loop via multiple pathways on IL-4-activated IRS-2/PI3-K/AKT signaling (C). The composition of the mTORC1 complex is shown. The mTORC1 complex also regulates macrophage polarization, as Raptor-deficient macrophages have enhanced M1 and M2 responses. The mTORC1 and mTORC2 complexes also regulate by unknown mechanisms, the polarization of T cells [adapted from ()]. An additional negative regulatory pathway triggered by IL-4 is the induction of the SOCS proteins. SOCS1 binds IRS-2 and targets it for ubiquitin-mediated degradation (D). Phosphotyrosine, pY; phosphatidylinositol-4,5-bisphosphate 3-kinase, PI3-K; phosphatidylinositol (3,4,5)-trisphosphate, PIP3; 3-phosphoinositide dependent protein kinase-1, PDK1; mTOR complex 2, mTORC2; serum and glucocorticoid-inducible kinase 1, SGK1; Ras homolog enriched in brain, RHEB; tuberous sclerosis complex 1, TSC1; regulatory-associated protein of mTOR, Raptor; mammalian lethal with Sec13 protein 8, mLST8; proline-rich Akt substrate of 40 kDa, PRAS40; DEP-domain-containing mTOR-interacting protein, DEPTOR; rapamycin-insensitive companion of TOR, RICTOR; mammalian stress-activated protein kinase-interacting protein 1, mSIN1; protein observed with RICTOR, PROTOR; suppressor of cytokine signaling 1, SOCS1.
Paper: COMMENTARY: IL-4 AND IL-13 RECEPTORS AND SIGNALING. Sarah M McCormick, et al. Cytokine. ;75(1):38-50. PMC4546937, F3
Pathway figure: COMMENTARY: IL-4 AND IL-13 RECEPTORS AND SIGNALING
